Fastk (MGI:MGI:1913837)
GO-CAM causal activity model. Organism: Mus musculus.

Other statements:
- Fastk (located in mitochondrion) [PMID 18614015]